Regulon: NarP regulon
Species: Vibrio shilonii AK1
Database: RegPrecise 3
Biological process: Nitrate and nitrite respiration
Effector: Nitrite; Nitrate
Regulator family: LuxR
Regulator locus tag: VSAK1_22419
Regulog: NarP - Vibrionales
Regulator type: Transcription factor
Regulation mode: activator (repressor)
Size: 50 genes in 16 operons
Method: comparative genomics reconstruction; positions are relative to the first gene's start codon

Regulated operons:
- adhE. Sites: TTACCCTTAATGGTTA at -199 (score 4.2); TACTACTAAGTAGGTA at -185 (score 4.4). Genes: adhE (VSAK1_03569): Alcohol dehydrogenase (EC 1.1.1.1); Acetaldehyde dehydrogenase (EC 1.2.1.10).
- moaA-moaB-moaC-moaD-moaE. Site: TACTTCTTTTGAGTTA at -293 (score 4.3). Genes: moaA (VSAK1_03680): Molybdenum cofactor biosynthesis protein MoaA; moaB (VSAK1_03685): Molybdenum cofactor biosynthesis protein MoaB; moaC (VSAK1_03690): Molybdenum cofactor biosynthesis protein MoaC; moaD (VSAK1_03695): Molybdenum cofactor biosynthesis protein MoaD; moaE (VSAK1_03700): Molybdenum cofactor biosynthesis protein MoaE.
- adhB. Site: CACCTCTAAAGTGGTA at -105 (score 4.8). Genes: adhB (VSAK1_21639): Alcohol dehydrogenase, iron-containing (EC 1.1.1.1).
- nirB3. Site: TACCACTTTAGTGGTA at -144 (score 5.3). Genes: nirB3 (VSAK1_03730): Nitrite reductase large subunit (EC 1.7.1.4).
- fnr. Site: CTACCCTTAAGGGGTA at -61 (score 4.3). Genes: fnr (VSAK1_11585): Fumarate and nitrate reduction regulatory protein, Crp family.
- napF-napD-napA-napB-napC. Site: TAACCCCTAAGAGGTA at -123 (score 5). Genes: napF (VSAK1_22409): Periplasmic nitrate reductase, ferredoxin-type protein NapF; napD (VSAK1_22404): Periplasmic nitrate reductase component NapD; napA (VSAK1_22399): Periplasmic nitrate reductase precursor (EC 1.7.99.4); napB (VSAK1_22394): Nitrate reductase cytochrome c550-type subunit; napC (VSAK1_22389): Cytochrome c-type protein NapC.
- nirB-nirD-nirC-cysG. Sites: TACCACTTTAGAGTAG at -108 (score 4); TAACACTTAGGTATTA at -18 (score 4.4). Genes: nirB (VSAK1_05765): Nitrite reductase large subunit (EC 1.7.1.4); nirD (VSAK1_05770): Nitrite reductase small subunit (EC 1.7.1.4); nirC (VSAK1_05775): Nitrite transporter, FNT family; cysG (VSAK1_05780): Uroporphyrinogen-III methyltransferase (EC 2.1.1.107).
- pflB. Sites: TAACCCTAAGTGGTTA at -111 (score 4.4); TTCTACTAAAAAGGTA at -24 (score 4). Genes: pflB (VSAK1_00285): Pyruvate formate-lyase (EC 2.3.1.54).
- torE-torC-torA. Site: TTACTCTAAAGGGTTA at -277 (score 4.3). Genes: torE (VSAK1_04362): Trimethylamine N-oxide reductase, component TorE; torC (VSAK1_04367): Trimethylamine N-oxide reductase, component TorC; torA (VSAK1_04372): Trimethylamine N-oxide reductase, component TorA.
- dmsA-dmsB-dmsC-dmsD-dmsX. Site: TAACCATTAAGTAGTA at -99 (score 4.7). Genes: dmsA (VSAK1_04530): Dimethyl sulfoxide reductase, chain A (EC 1.8.99.-); dmsB (VSAK1_04535): Dimethyl sulfoxide reductase, chain B (EC 1.8.99.-); dmsC (VSAK1_04540): Dimethyl sulfoxide reductase, chain C (EC 1.8.99.-); dmsD (VSAK1_04545): Dimethyl sulfoxide reductase chaperone protein dmsD; dmsX (VSAK1_04550): Predicted ferredoxin.
- nrfA. Site: TACCCCTTTAGGGTTA at -206 (score 5.2). Genes: nrfA (VSAK1_05600): Nitrite reductase, cytochrome c(552).
- narQ-narP. Site: TACCTCTTAGGGGTTA at -133 (score 4.9). Genes: narQ (VSAK1_22414): Nitrate/nitrite sensor protein NarQ (EC 2.7.3.-); narP (VSAK1_22419): Nitrate/nitrite response regulator protein NarP, LuxR family.
- nrfB-nfrC-nrfD-nrfE-nrfF. Sites: TAACCCTAAAGGGGTA at -304 (score 5.2); TACCTCTAAAGTGATA at -196 (score 4.8). Genes: nrfB (VSAK1_05595): Cytochrome c-type protein NrfB precursor; nfrC (VSAK1_05590): Nitrite reductase, Fe-S center subunit; nrfD (VSAK1_05585): Nitrite reductase, NrfD component; nrfE (VSAK1_05580): Nitrite reductase, cytochrome c-type heme lyase subunit nrfE; nrfF (VSAK1_05575): Nitrite reductase, cytochrome c-type heme lyase subunit nrfF.
- torY-torZ. Site: TACTACTAAAGGAGTA at -61 (score 4.8). Genes: torY (VSAK1_18027): Biotin sulfoxide reductase, cytochrome c-type; torZ (VSAK1_18032): Biotin sulfoxide reductase.
- cysG2-nirB2-nirD2-narK2. Site: TACCACTaaAGTGGTA at -285 (score 5.3). Genes: cysG2 (VSAK1_03740): Uroporphyrinogen-III methyltransferase (EC 2.1.1.107); nirB2 (VSAK1_03745): Nitrite reductase large subunit (EC 1.7.1.4); nirD2 (VSAK1_03750): Nitrite reductase small subunit (EC 1.7.1.4); narK2 (VSAK1_03755): Nitrate/nitrite antiporter.
- ccmA-ccmB-ccmC-ccmD-ccmE-ccmF-ccmG-ccmH-ccmH. Site: TACCACTTTATGGGTA at -145 (score 5.1). Genes: ccmA (VSAK1_03174): ABC transporter involved in cytochrome c biogenesis, ATPase component CcmA; ccmB (VSAK1_03179): ABC transporter involved in cytochrome c biogenesis, CcmB subunit; ccmC (VSAK1_03184): Cytochrome c-type biogenesis protein CcmC, putative heme lyase for CcmE; ccmD (VSAK1_03189): Cytochrome c-type biogenesis protein CcmD, interacts with CcmCE; ccmE (VSAK1_03194): Cytochrome c-type biogenesis protein CcmE, heme chaperone; ccmF (VSAK1_03199): Cytochrome c heme lyase, subunit CcmF; ccmG (VSAK1_03204): Cytochrome c-type biogenesis protein CcmG/DsbE, thiol:disulfide oxidoreductase; ccmH (VSAK1_03209): Cytochrome c heme lyase, subunit CcmH; ccmH (VSAK1_03214): Cytochrome c heme lyase, subunit CcmH.
